Deficiency of OAT3 affects the concentration of metabolites found in a number of biochemical pathways
The drug transporter OAT3 (SLC22A8) and endogenous metabolite communication via the gut–liver–kidney axis. Kevin T. Bush, et al. J Biol Chem. 2017 Sep 22;292(38):15789-15803. PMC5612110, F2

Deficiency of OAT3 affects the concentration of metabolites found in a number of biochemical pathways. A–C, metabolites altered in the Oat3KO visualized using the Metabolon Metabolync Pathway application for Cytoscape. Metabolites are arranged by their associations with the various pathways (Lipid Metabolism (A); Amino Acid Metabolism (B); Xenobiotic Metabolism (C)). The size and color of each node (metabolite) is based on the magnitude of the change (size) and whether its concentration was increased (dark red, p ≤ 0.05; bright red, 0.05 < p < 0.10) or decreased (dark green, p ≤ 0.05; bright green, 0.05 < p < 0.10) in the plasma of the Oat3KO. Metabolites with concentrations that were trending up (pale red) or down (pale green), but did not reach levels of significance (p ≥ 0.1) are also shown.
